# SSH3
Organism: Homo sapiens
Modification: phosphorylation
Protein name: Protein phosphatase Slingshot homolog 3

Substrates and sites (the sources may list a subunit or partner of the modifying enzyme):
CFL1: Ser3 [SIGNOR; PMID 14531860]